Pathway figure: pathway of miRNA processing to regulate mRNA decay
Paper: Regulation of DNA Double-Strand Break Repair by Non-Coding RNAs. Roopa Thapar. Molecules. 2018 Nov;23(11):2789. PMC6278438, F4
Candidate Homo sapiens genes, from OCR of the figure and alias matching: DGCR8, DROSHA, AGO2, MDC1

Caption: (A) pathway of miRNA processing to regulate mRNA decay. Pri-miRNA precursors are transcribed and processed before assembling into a macromolecular complex containing the Drosha/DGCR8 heterodimer to release a ~70 nt pre-miRNA hairpin in the nucleus. The pre-miRNA hairpin is exported to the cytoplasm by XPO5 and Ran-GTP. In the cytoplasm, the pre-miRNA hairpin is cleaved by Dicer to generate the mature ~22 nt miRNA duplex that associates with Ago2 leading to the formation of the RNA-induced silencing complex (RISC). Activation of mRNA decay results in base-pairing of the guide strand to the mRNA 3’ UTR and recruitment of mRNA decay factors such as GW182; (B) Activation of the DNA damage response by DDRNAs also involves miRNA processing factors Drosha and Dicer that are required to generate small ~20–35 nt RNAs from the sequences around the site of damage. Formation of DNA damage foci and recruitment of DNA damage factors requires DDRNAs, Drosha, and Dicer.
